1-O-hexadecyl-2-(9Z)-octadecenoyl-sn-glycero-3-phosphocholine (cpd39843) in ModelSEED biochemistry

formula C42H84NO7P, charge 0; SMILES CCCCCCCC/C=C\CCCCCCCC(=O)O[C@H](COCCCCCCCCCCCCCCCC)COP(=O)([O-])OCC[N+](C)(C)C; InChIKey SIEDNCDNGMIKST-IYEJTHTFSA-N

Synonyms: (2R)-3-(hexadecyloxy)-2-[(9Z)-octadec-9-enoyloxy]propyl 2-(trimethylammonio)ethyl phosphate; (2R)-3-(hexadecyloxy)-2-{[(9Z)-octadec-9-enoyl]oxy}propyl 2-(trimethylazaniumyl)ethyl phosphate; 1-O-hexadecyl-2-(9Z)-octadecenoyl-sn-phosphatidylcholine betaine; 1-Palmityl-2-palmitoleoyl-sn-glycero-3-phosphocholine; 1-hexadecyl-2-(9Z-octadecenoyl)-sn-glycero-3-phosphocholine; 1-hexadecyl-2-oleoyl-sn-glycero-3-phosphocholine; 1-palmityl-2-oleoyl-GPC; 1-palmityl-2-oleoyl-GPC (O-16:0/18:1)

ChEBI 34112

Formed in:
- Oleoyl-CoA + 1-O-hexadecyl-sn-glycero-3-phosphocholine <=> CoA + 1-O-hexadecyl-2-(9Z)-octadecenoyl-sn-glycero-3-phosphocholine (rxn50725)
Consumed in:
- H2O + 1-O-hexadecyl-2-(9Z)-octadecenoyl-sn-glycero-3-phosphocholine => H+ + Oleate + 1-O-hexadecyl-sn-glycero-3-phosphocholine (rxn51277)